Curated model of A. baumannii AB5075 (BioModels MODEL2406250009): Transport reactions (part 1 of 5)
Organism: Acinetobacter baumannii AB5075
656 reactions and 273 genes.
The model assigns no subsystems; reactions are grouped by the KEGG pathway of their KEGG reaction, so a group may be only a fragment of its pathway.

1. 1,2 diacylglycerol transport via flipping (periplasm to cytoplasm, n-C14:1)
   1,2-Diacyl-sn-glycerol (ditetradec-7-enoyl, n-C14:1) [periplasm] -> 1,2-Diacyl-sn-glycerol (ditetradec-7-enoyl, n-C14:1) [cytosol]

2. 1,2 diacylglycerol transport via flipping (periplasm to cytoplasm, n-C16:1)
   1,2-Diacyl-sn-glycerol (dihexadec-9-enoyl, n-C16:1) [periplasm] -> 1,2-Diacyl-sn-glycerol (dihexadec-9-enoyl, n-C16:1) [cytosol]

3. 1,2 diacylglycerol transport via flipping (periplasm to cytoplasm, n-C18:1)
   1,2-Diacyl-sn-glycerol (dioctadec-11-enoyl, n-C18:1) [periplasm] -> 1,2-Diacyl-sn-glycerol (dioctadec-11-enoyl, n-C18:1) [cytosol]

4. 2-Acyl-sn-glycero-3-phosphoethanolamine (n-C12:0) transporter via facilitated diffusion (periplasm)
   2-Acyl-sn-glycero-3-phosphoethanolamine (n-C12:0) [periplasm] -> 2-Acyl-sn-glycero-3-phosphoethanolamine (n-C12:0) [cytosol]

5. 2-Acyl-sn-glycero-3-phosphoethanolamine (n-C14:0) transporter via facilitated diffusion (periplasm)
   2-Acyl-sn-glycero-3-phosphoethanolamine (n-C14:0) [periplasm] -> 2-Acyl-sn-glycero-3-phosphoethanolamine (n-C14:0) [cytosol]

6. 2-Acyl-sn-glycero-3-phosphoethanolamine (n-C14:1) transporter via facilitated diffusion (periplasm)
   2-Acyl-sn-glycero-3-phosphoethanolamine (n-C14:1) [periplasm] -> 2-Acyl-sn-glycero-3-phosphoethanolamine (n-C14:1) [cytosol]

7. 2-Acyl-sn-glycero-3-phosphoethanolamine (n-C16:0) transporter via facilitated diffusion (periplasm)
   2-Acyl-sn-glycero-3-phosphoethanolamine (n-C16:0) [periplasm] -> 2-Acyl-sn-glycero-3-phosphoethanolamine (n-C16:0) [cytosol]

8. 2-Acyl-sn-glycero-3-phosphoethanolamine (n-C16:1) transporter via facilitated diffusion (periplasm)
   2-Acyl-sn-glycero-3-phosphoethanolamine (n-C16:1) [periplasm] -> 2-Acyl-sn-glycero-3-phosphoethanolamine (n-C16:1) [cytosol]

9. 2-Acyl-sn-glycero-3-phosphoethanolamine (n-C18:0) transporter via facilitated diffusion (periplasm)
   2-Acyl-sn-glycero-3-phosphoethanolamine (n-C18:0) [periplasm] -> 2-Acyl-sn-glycero-3-phosphoethanolamine (n-C18:0) [cytosol]

10. 2-Acyl-sn-glycero-3-phosphoethanolamine (n-C18:1) transporter via facilitated diffusion (periplasm)
   2-Acyl-sn-glycero-3-phosphoethanolamine (n-C18:1) [periplasm] -> 2-Acyl-sn-glycero-3-phosphoethanolamine (n-C18:1) [cytosol]

11. 2-Acyl-sn-glycero-3-phosphoglycerol (n-C12:0) transporter via facilitated diffusion (periplasm)
   2-Acyl-sn-glycero-3-phosphoglycerol (n-C12:0) [periplasm] -> 2-Acyl-sn-glycero-3-phosphoglycerol (n-C12:0) [cytosol]

12. 2-Acyl-sn-glycero-3-phosphoglycerol (n-C14:0) transporter via facilitated diffusion (periplasm)
   2-Acyl-sn-glycero-3-phosphoglycerol (n-C14:0) [periplasm] -> 2-Acyl-sn-glycero-3-phosphoglycerol (n-C14:0) [cytosol]

13. 2-Acyl-sn-glycero-3-phosphoglycerol (n-C14:1) transporter via facilitated diffusion (periplasm)
   2-Acyl-sn-glycero-3-phosphoglycerol (n-C14:1) [periplasm] -> 2-Acyl-sn-glycero-3-phosphoglycerol (n-C14:1) [cytosol]

14. 2-Acyl-sn-glycero-3-phosphoglycerol (n-C16:0) transporter via facilitated diffusion (periplasm)
   2-Acyl-sn-glycero-3-phosphoglycerol (n-C16:0) [periplasm] -> 2-Acyl-sn-glycero-3-phosphoglycerol (n-C16:0) [cytosol]

15. 2-Acyl-sn-glycero-3-phosphoglycerol (n-C16:1) transporter via facilitated diffusion (periplasm)
   2-Acyl-sn-glycero-3-phosphoglycerol (n-C16:1) [periplasm] -> 2-Acyl-sn-glycero-3-phosphoglycerol (n-C16:1) [cytosol]

16. 2-Acyl-sn-glycero-3-phosphoglycerol (n-C18:0) transporter via facilitated diffusion (periplasm)
   2-Acyl-sn-glycero-3-phosphoglycerol (n-C18:0) [periplasm] -> 2-Acyl-sn-glycero-3-phosphoglycerol (n-C18:0) [cytosol]

17. 2-Acyl-sn-glycero-3-phosphoglycerol (n-C18:1) transporter via facilitated diffusion (periplasm)
   2-Acyl-sn-glycero-3-phosphoglycerol (n-C18:1) [periplasm] -> 2-Acyl-sn-glycero-3-phosphoglycerol (n-C18:1) [cytosol]

18. Ketogluconate transport via diffusion  extracellular to periplasm
   2-Dehydro-D-gluconate [extracellular space] <-> 2-Dehydro-D-gluconate [periplasm]

19. 2 ketogluconate transporter
   H+ [periplasm] + 2-Dehydro-D-gluconate [periplasm] -> H+ [cytosol] + 2-Dehydro-D-gluconate [cytosol]

20. GADktpp, EC 1.1.99.3
   Flavin adenine dinucleotide oxidized [cytosol] + D-Gluconate [periplasm] <-> Flavin adenine dinucleotide reduced [cytosol] + 2-Dehydro-D-gluconate [periplasm]

21. 2  hydroxymethyl phenol transport inout via proton symport
   H+ [extracellular space] + 2 Hydroxymethyl phenol [extracellular space] <-> H+ [cytosol] + 2 Hydroxymethyl phenol [cytosol]

22. 2 Phosphoglycolate transport inout via proton symport
   H+ [extracellular space] + 2-Phosphoglycolate [extracellular space] <-> 2-Phosphoglycolate [cytosol] + H+ [cytosol]

23. Protocatechuate outher membrane transport
   3,4-Dihydroxybenzoate [extracellular space] <-> 3,4-Dihydroxybenzoate [periplasm]
   Genes: ABUW_2343

24. 3,4DHBZ1t LPAREN pp RPAREN
   H+ [periplasm] + 3,4-Dihydroxybenzoate [periplasm] <-> H+ [cytosol] + 3,4-Dihydroxybenzoate [cytosol]
   Genes: ABUW_1836

25. DHCINM transport via diffusion  extracellular to periplasm
   3,4-Dihydroxy-trans-cinnamate [extracellular space] <-> 3,4-Dihydroxy-trans-cinnamate [periplasm]

26. DHCINM transport via diffusion   periplasm
   3,4-Dihydroxy-trans-cinnamate [periplasm] <-> 3,4-Dihydroxy-trans-cinnamate [cytosol]

27. Dihydroxyphenylacetaldehyde transport via diffusion (extracellular to periplasm)
   3,4-Dihydroxyphenylacetaldehyde [extracellular space] <-> 3,4-Dihydroxyphenylacetaldehyde [periplasm]

28. 3 hydroxyphenylacetic acid transport via diffusion extracellular to periplasm
   3 Hydroxyphenylacetic acid [extracellular space] <-> 3 Hydroxyphenylacetic acid [periplasm]

29. HPA permease
   H+ [periplasm] + 3 Hydroxyphenylacetic acid [periplasm] -> H+ [cytosol] + 3 Hydroxyphenylacetic acid [cytosol]
   Genes: ABUW_2114 or ABUW_1938 or ABUW_2929

30. 3-hydroxypropionate transport via diffusion (extracellular to periplasm)
   3-Hydroxypropanoate [extracellular space] <-> 3-Hydroxypropanoate [periplasm]

31. 3-hydroxypropionate transport via proton symport (periplasm)
   3-Hydroxypropanoate [cytosol] + H+ [cytosol] -> 3-Hydroxypropanoate [periplasm] + H+ [periplasm]

32. 3-methylbutanoic acid transport via diffusion (extracellular to periplasm)
   3-Methylbutanoic acid [extracellular space] <-> 3-Methylbutanoic acid [periplasm]
   Genes: ABUW_0992 or ABUW_3045

33. Fatty-acid--CoA ligase (isovalerate transport via vectoral Co-A coupling)
   ATP [cytosol] + Coenzyme A [cytosol] + H+ [periplasm] + 3-Methylbutanoic acid [periplasm] -> AMP [cytosol] + H+ [cytosol] + Diphosphate [cytosol] + Isovaleryl-CoA [cytosol]

34. 3OXOADPt LPAREN pp RPAREN
   H+ [periplasm] + 3-Oxoadipate [periplasm] <-> H+ [cytosol] + 3-Oxoadipate [cytosol]
   Genes: ABUW_2106

35. 4-hydroxybenzaldehyde transport via diffusion (extracellular to periplasm)
   4-Hydroxybenzaldehyde [extracellular space] <-> 4-Hydroxybenzaldehyde [periplasm]
   Genes: ABUW_0992 or ABUW_3045

36. 4-hydroxy-benzyl alcohol transport via diffusion (extracellular to periplasm)
   4-Hydroxy-benzyl alcohol [extracellular space] <-> 4-Hydroxy-benzyl alcohol [periplasm]
   Genes: ABUW_0992 or ABUW_3045

37. 4-Hydroxybenzoate transport (extracellular)
   4-Hydroxybenzoate [extracellular space] <-> 4-Hydroxybenzoate [periplasm]
   Genes: ABUW_0992 or ABUW_3045

38. UHBZ1t LPAREN pp RPAREN
   H+ [periplasm] + 4-Hydroxybenzoate [periplasm] <-> 4-Hydroxybenzoate [cytosol] + H+ [cytosol]
   Genes: ABUW_1836

39. 4-hydroxyphenylacetaldehyde transport via diffusion (extracellular to periplasm)
   4-Hydroxyphenylacetaldehyde [extracellular space] <-> 4-Hydroxyphenylacetaldehyde [periplasm]

40. Tetrapeptide (LalaDgluMdapDala) transport via ABC system (periplasm)
   ATP [cytosol] + H2O [cytosol] + L-alanine-D-glutamate-meso-2,6-diaminoheptanedioate-D-alanine [periplasm] -> L-alanine-D-glutamate-meso-2,6-diaminoheptanedioate-D-alanine [cytosol] + ADP [cytosol] + H+ [cytosol] + Phosphate [cytosol]
   Genes: ABUW_2226

41. 4 aminobutyrate reversible transport in via proton symport
   4-Aminobutanoate [extracellular space] + H+ [extracellular space] <-> 4-Aminobutanoate [cytosol] + H+ [cytosol]
   Genes: ABUW_0201

42. 4-aminobutyrate/glutamate antiport (periplasm)
   4-Aminobutanoate [cytosol] + L-Glutamate [periplasm] <-> L-Glutamate [cytosol] + 4-Aminobutanoate [periplasm]

43. 4-aminobutyrate transport in via proton symport (periplasm)
   4-Aminobutanoate [periplasm] + H+ [periplasm] -> 4-Aminobutanoate [cytosol] + H+ [cytosol]
   Genes: ABUW_0201 or ABUW_1465

44. L glutamate transport via proton symport  reversible
   L-Glutamate [extracellular space] + H+ [extracellular space] <-> L-Glutamate [cytosol] + H+ [cytosol]
   Genes: ABUW_2358 or ABUW_0397 or ABUW_3449

45. L-glutamate transport via proton symport, reversible (periplasm)
   L-Glutamate [periplasm] + H+ [periplasm] <-> L-Glutamate [cytosol] + H+ [cytosol]
   Genes: ABUW_3449

46. Biomass reaction
   0.00022315 10-Formyltetrahydrofolate [cytosol] + 0.514035 L-Alanine [cytosol] + 0.00022315 S-Adenosyl-L-methionine [cytosol] + 0.295991 L-Arginine [cytosol] + 0.241217 L-Asparagine [cytosol] + 0.241217 L-Aspartate [cytosol] + 54.1613 ATP [cytosol] + 0.00520851 Calcium [cytosol] + 0.00520851 Chloride [cytosol] + 0.000576388 Coenzyme A [cytosol] + 0.000100067 Co2+ [cytosol] + 0.133598 CTP [cytosol] + 0.000709478 Cu2+ [cytosol] + 0.0916417 L-Cysteine [cytosol] + 0.0261836 DATP [cytosol] + 0.0270352 DCTP [cytosol] + 0.0270352 DGTP [cytosol] + 0.0261836 DTTP [cytosol] + 0.00022315 Flavin adenine dinucleotide oxidized [cytosol] + 0.00671952 Fe2+ [cytosol] + 0.00781326 Fe3+ [cytosol] + 0.263337 L-Glutamine [cytosol] + 0.263337 L-Glutamate [cytosol] + 0.613051 Glycine [cytosol] + 0.215241 GTP [cytosol] + 48.6343 H2O [cytosol] + 0.0948018 L-Histidine [cytosol] + 0.290725 L-Isoleucine [cytosol] + 0.195325 Potassium [cytosol] + 0.0194691 KDO(2)-lipid IV(A) [periplasm] + 0.450835 L-Leucine [cytosol] + 0.343392 L-Lysine [cytosol] + 0.15379 L-Methionine [cytosol] + 0.00868085 Magnesium [cytosol] + 0.00022315 5,10-Methylenetetrahydrofolate [cytosol] + 0.000691466 Mn2+ [cytosol] + 0.000100067 Menaquinol 8 [cytosol] + 0.0139034 Two disacharide linked murein units, pentapeptide crosslinked tetrapeptide (A2pm->D-ala) (middle of chain) [periplasm] + 0.00183223 Nicotinamide adenine dinucleotide [cytosol] + 0.000447301 Nicotinamide adenine dinucleotide phosphate [cytosol] + 0.01788 Phosphatidylethanolamine (dihexadecanoyl, n-C16:0) [cytosol] + 0.045977 Phosphatidylethanolamine (dihexadecanoyl, n-C16:0) [periplasm] + 0.0541905 Phosphatidylethanolamine (dihexadec-9enoyl, n-C16:1) [cytosol] + 0.0210742 Phosphatidylethanolamine (dihexadec-9enoyl, n-C16:1) [periplasm] + 0.18539 L-Phenylalanine [cytosol] + 0.00022315 Protoheme [cytosol] + 0.221204 L-Proline [cytosol] + 0.00022315 Pyridoxal 5'-phosphate [cytosol] + 0.00022315 Riboflavin [cytosol] + 0.215937 L-Serine [cytosol] + 0.00022315 Siroheme [cytosol] + 0.00434092 Sulfate [cytosol] + 0.00022315 5,6,7,8-Tetrahydrofolate [cytosol] + 0.00022315 Thiamine diphosphate [cytosol] + 0.253858 L-Threonine [cytosol] + 0.0568813 L-Tryptophan [cytosol] + 0.137989 L-Tyrosine [cytosol] + 0.144201 UTP [cytosol] + 0.423447 L-Valine [cytosol] + 0.00034123 Zinc [cytosol] -> 53.9864 ADP [cytosol] + 53.9864 H+ [cytosol] + 53.982 Phosphate [cytosol] + 0.774424 Diphosphate [cytosol]

47. Acetoacetate transport via proton symport
   Acetoacetate [extracellular space] + H+ [extracellular space] <-> Acetoacetate [cytosol] + H+ [cytosol]
   Genes: ABUW_2098

48. Acetoacetate transport via proton symport  (periplasm)
   Acetoacetate [periplasm] + H+ [periplasm] <-> Acetoacetate [cytosol] + H+ [cytosol]
   Genes: ABUW_2098

49. Acetaldehyde reversible transport
   Acetaldehyde [extracellular space] <-> Acetaldehyde [cytosol]
   Genes: none (spontaneous)

50. N-Acetyl-D-glucosamine transport via PEP:Pyr PTS
   Phosphoenolpyruvate [cytosol] + N-Acetyl-D-glucosamine [extracellular space] -> N-Acetyl-D-glucosamine 6-phosphate [cytosol] + Pyruvate [cytosol]
   Genes: ABUW_3468 or (ABUW_3293 and ABUW_3468)

51. N-Acetyl-D-glucosamine transport via diffusion (extracellular to periplasm)
   N-Acetyl-D-glucosamine [extracellular space] <-> N-Acetyl-D-glucosamine [periplasm]

52. N-Acetyl-D-glucosamine transport via PEP:Pyr PTS  (periplasm)
   Phosphoenolpyruvate [cytosol] + N-Acetyl-D-glucosamine [periplasm] -> N-Acetyl-D-glucosamine 6-phosphate [cytosol] + Pyruvate [cytosol]
   Genes: ABUW_3468

53. N-acetyl-D-mannosamine transport via PTS
   Phosphoenolpyruvate [cytosol] + N-Acetyl-D-mannosamine [extracellular space] -> N-Acetyl-D-mannosamine 6-phosphate [cytosol] + Pyruvate [cytosol]
   Genes: ABUW_3468

54. N-acetylneuraminate proton symport
   N-Acetylneuraminate [extracellular space] + H+ [extracellular space] -> N-Acetylneuraminate [cytosol] + H+ [cytosol]
   Genes: ABUW_3213

55. Cisaconitat transport via diffusion extracellular to periplasm
   Cis-Aconitate [extracellular space] <-> Cis-Aconitate [periplasm]
   Genes: ABUW_2782

56. Cisaconitate transport periplasm
   Cis-Aconitate [periplasm] -> Cis-Aconitate [cytosol]

57. Acetate transport via diffusion (extracellular to periplasm)
   Acetate [extracellular space] <-> Acetate [periplasm]
   Genes: ABUW_0992 or ABUW_3045

58. Acetate reversible transport via proton symport (periplasm)
   Acetate [periplasm] + H+ [periplasm] <-> Acetate [cytosol] + H+ [cytosol]
   Genes: ABUW_1362

59. Na+/Acetate symport (periplasm)
   Acetate [periplasm] + Sodium [periplasm] <-> Acetate [cytosol] + Sodium [cytosol]
   Genes: ABUW_0184

60. Adenine transport in via proton symport
   Adenine [extracellular space] + H+ [extracellular space] -> Adenine [cytosol] + H+ [cytosol]
   Genes: ABUW_0654

61. Adenine transport via proton symport (reversible) (periplasm)
   Adenine [periplasm] + H+ [periplasm] <-> Adenine [cytosol] + H+ [cytosol]
   Genes: ABUW_0654 or ABUW_2755

62. Adenine transport via diffusion (extracellular to periplasm)
   Adenine [extracellular space] <-> Adenine [periplasm]

63. Adenosine transport in via proton symport
   Adenosine [extracellular space] + H+ [extracellular space] -> Adenosine [cytosol] + H+ [cytosol]
   Genes: ABUW_2318

64. Adenosine transport in via proton symport (periplasm)
   Adenosine [periplasm] + H+ [periplasm] <-> Adenosine [cytosol] + H+ [cytosol]

65. GlcNAc-anhMurNAc tripeptide transport in via proton symport (periplasm)
   N-Acetyl-D-glucosamine(anhydrous)N-Acetylmuramyl-tripeptide [periplasm] + H+ [periplasm] -> N-Acetyl-D-glucosamine(anhydrous)N-Acetylmuramyl-tripeptide [cytosol] + H+ [cytosol]
   Genes: ABUW_0825 or ABUW_1134

66. GlcNAc-anhMurNAc tetrapeptide transport in via proton symport (periplasm)
   N-Acetyl-D-glucosamine(anhydrous)N-Acetylmuramyl-tetrapeptide [periplasm] + H+ [periplasm] -> N-Acetyl-D-glucosamine(anhydrous)N-Acetylmuramyl-tetrapeptide [cytosol] + H+ [cytosol]
   Genes: ABUW_0825 or ABUW_1134

67. 2 oxoglutarate reversible transport via symport
   2-Oxoglutarate [extracellular space] + H+ [extracellular space] <-> 2-Oxoglutarate [cytosol] + H+ [cytosol]
   Genes: ABUW_2106

68. 2-oxoglutarate reversible transport via symport (periplasm)
   2-Oxoglutarate [periplasm] + H+ [periplasm] <-> 2-Oxoglutarate [cytosol] + H+ [cytosol]
   Genes: ABUW_0910 or ABUW_2106

69. D-alanyl-D-alanine (DalaDala) transport via ABC system (periplasm)
   ATP [cytosol] + H2O [cytosol] + D-Alanyl-D-alanine [periplasm] -> ADP [cytosol] + D-Alanyl-D-alanine [cytosol] + H+ [cytosol] + Phosphate [cytosol]
   Genes: ABUW_2226

70. L alanine reversible transport via proton symport
   L-Alanine [extracellular space] + H+ [extracellular space] <-> L-Alanine [cytosol] + H+ [cytosol]
   Genes: ABUW_0704 or ABUW_3786

71. L-alanine transport via diffusion (extracellular to periplasm)
   L-Alanine [extracellular space] <-> L-Alanine [periplasm]

72. L-alanine transport via ABC system (periplasm)
   ATP [cytosol] + H2O [cytosol] + L-Alanine [periplasm] -> ADP [cytosol] + L-Alanine [cytosol] + H+ [cytosol] + Phosphate [cytosol]
   Genes: ABUW_0189

73. L-alanine transport in via proton symport (periplasm)
   L-Alanine [periplasm] + H+ [periplasm] -> L-Alanine [cytosol] + H+ [cytosol]
   Genes: ABUW_3786

74. AMP transport via diffusion (extracellular to periplasm)
   AMP [extracellular space] <-> AMP [periplasm]

75. GlcNAc-anhMurNAc transport via diffusion (extracellular to periplasm)
   N-Acetyl-D-glucosamine(anhydrous)N-Acetylmuramic acid [extracellular space] <-> N-Acetyl-D-glucosamine(anhydrous)N-Acetylmuramic acid [periplasm]

76. GlcNAc-anhMurNAc transport in via proton symport (periplasm)
   N-Acetyl-D-glucosamine(anhydrous)N-Acetylmuramic acid [periplasm] + H+ [periplasm] -> N-Acetyl-D-glucosamine(anhydrous)N-Acetylmuramic acid [cytosol] + H+ [cytosol]
   Genes: ABUW_0825 or ABUW_1134

77. L-arabinose transport via proton symport
   L-Arabinose [extracellular space] + H+ [extracellular space] <-> L-Arabinose [cytosol] + H+ [cytosol]
   Genes: ABUW_2384

78. L-arabinose transport via proton symport (periplasm)
   L-Arabinose [periplasm] + H+ [periplasm] <-> L-Arabinose [cytosol] + H+ [cytosol]
   Genes: ABUW_2384

79. L-arabinose transport via proton antiport (periplasm)
   L-Arabinose [cytosol] + H+ [periplasm] -> H+ [cytosol] + L-Arabinose [periplasm]
   Genes: ABUW_0041 or ABUW_3727

80. Arbutin transport via PEPPyr PTS
   Phosphoenolpyruvate [cytosol] + Arbutin [extracellular space] -> Arbutin 6-phosphate [cytosol] + Pyruvate [cytosol]
   Genes: ABUW_3293 and ABUW_3468

81. L-arginine transport via ABC system, EC 3.6.3.21
   ATP [cytosol] + H2O [cytosol] + L-Arginine [extracellular space] -> ADP [cytosol] + L-Arginine [cytosol] + H+ [cytosol] + Phosphate [cytosol]
   Genes: (ABUW_1248 and ABUW_2585) or (ABUW_1340 and ABUW_0189 and ABUW_1339 and ABUW_1341)

82. Arginine/ornithine antiporter
   Ornithine [cytosol] + L-Arginine [extracellular space] <-> L-Arginine [cytosol] + Ornithine [extracellular space]
   Genes: ABUW_2976

83. Arginine/ornithine antiporter (periplasm)
   Ornithine [cytosol] + L-Arginine [periplasm] <-> L-Arginine [cytosol] + Ornithine [periplasm]
   Genes: ABUW_2976

84. L-arginine transport out via proton antiport (cytoplasm to periplasm)
   L-Arginine [cytosol] + H+ [periplasm] -> H+ [cytosol] + L-Arginine [periplasm]
   Genes: ABUW_2850

85. L-arginine transport via ABC system (periplasm), EC 3.6.3.21
   ATP [cytosol] + H2O [cytosol] + L-Arginine [periplasm] -> ADP [cytosol] + L-Arginine [cytosol] + H+ [cytosol] + Phosphate [cytosol]
   Genes: (ABUW_1340 and ABUW_1339 and ABUW_1341) or (ABUW_1340 and ABUW_1341) or ABUW_1248 or (ABUW_1339 and ABUW_0189 and ABUW_1341) or (ABUW_1340 and ABUW_0189 and ABUW_1339 and ABUW_1341)

86. ARGtiDF
   L-Arginine [extracellular space] <-> L-Arginine [cytosol]
   Genes: ABUW_2541

87. L-arginine transport via diffusion (extracellular to periplasm)
   L-Arginine [extracellular space] <-> L-Arginine [periplasm]
   Genes: ABUW_3685

88. Ornithine transport via ABC system (periplasm), EC 3.6.3.21
   ATP [cytosol] + H2O [cytosol] + Ornithine [periplasm] -> ADP [cytosol] + H+ [cytosol] + Ornithine [cytosol] + Phosphate [cytosol]
   Genes: (ABUW_1340 and ABUW_1339 and ABUW_1341) or (ABUW_1340 and ABUW_1341) or (ABUW_1339 and ABUW_0189 and ABUW_1341) or (ABUW_1340 and ABUW_0189 and ABUW_1339 and ABUW_1341)

89. Ornithine transport via diffusion
   Ornithine [extracellular space] <-> Ornithine [cytosol]
   Genes: ABUW_2541

90. Putrescine/ornithine antiporter
   Ornithine [cytosol] + Putrescine [extracellular space] <-> Putrescine [cytosol] + Ornithine [extracellular space]
   Genes: ABUW_2541

91. Ornithine transport via ABC system, EC 3.6.3.21
   ATP [cytosol] + H2O [cytosol] + Ornithine [extracellular space] -> ADP [cytosol] + H+ [cytosol] + Ornithine [cytosol] + Phosphate [cytosol]
   Genes: ABUW_0975 or (ABUW_1340 and ABUW_0189 and ABUW_1339 and ABUW_1341)

92. Putrescine/ornithine antiporter (periplasm)
   Ornithine [cytosol] + Putrescine [periplasm] <-> Putrescine [cytosol] + Ornithine [periplasm]

93. Agmatine/putrescine antiporter (periplasm)
   Putrescine [cytosol] + Agmatine [periplasm] <-> Agmatine [cytosol] + Putrescine [periplasm]
   Genes: ABUW_0663 or ABUW_0071 or ABUW_1757

94. Putrescine transport via ABC system (periplasm), EC 3.6.3.31
   ATP [cytosol] + H2O [cytosol] + Putrescine [periplasm] -> ADP [cytosol] + H+ [cytosol] + Phosphate [cytosol] + Putrescine [cytosol]
   Genes: ABUW_2484 or ABUW_1248 or ABUW_1463 or (ABUW_2484 and ABUW_2485)

95. Putrescine transport in via proton symport
   H+ [periplasm] + Putrescine [periplasm] -> H+ [cytosol] + Putrescine [cytosol]
   Genes: ABUW_2806

96. L arganine reversible transport via proton symport
   L-Arginine [extracellular space] + H+ [extracellular space] -> L-Arginine [cytosol] + H+ [cytosol]
   Genes: ABUW_2541

97. L-asparagine transport via diffusion (extracellular to periplasm)
   L-Asparagine [extracellular space] <-> L-Asparagine [periplasm]

98. L-asparagine transport via ABC system (periplasm)
   ATP [cytosol] + H2O [cytosol] + L-Asparagine [periplasm] -> ADP [cytosol] + L-Asparagine [cytosol] + H+ [cytosol] + Phosphate [cytosol]

99. Arsenite transporter via sodium antiport (periplasm)
   Arsenite [cytosol] + Sodium [periplasm] -> Sodium [cytosol] + Arsenite [periplasm]
   Genes: ABUW_2369

100. Arsenite transport via diffusion (extracellular to periplasm)
   Arsenite [extracellular space] <-> Arsenite [periplasm]

101. Arsenate transporter (extracellular to periplasm)
   Arsenate [extracellular space] <-> Arsenate [periplasm]
   Genes: ABUW_0992 or ABUW_3045

102. Arsenate reversible transport via symport (periplasm)
   H+ [periplasm] + Arsenate [periplasm] <-> Arsenate [cytosol] + H+ [cytosol]

103. Arsenate transporter via sodium antiport (periplasm)
   Arsenate [cytosol] + Sodium [periplasm] -> Sodium [cytosol] + Arsenate [periplasm]
   Genes: ABUW_2369

104. L-aspartate transport via ABC system, EC 3.6.3.21
   ATP [cytosol] + H2O [cytosol] + L-Aspartate [extracellular space] -> ADP [cytosol] + L-Aspartate [cytosol] + H+ [cytosol] + Phosphate [cytosol]
   Genes: ABUW_2330 and ABUW_2333

105. L aspartate reversible transport via proton symport
   L-Aspartate [extracellular space] + H+ [extracellular space] <-> L-Aspartate [cytosol] + H+ [cytosol]
   Genes: ABUW_3449

106. L-aspartate transport via ABC system (periplasm), EC 3.6.3.21
   ATP [cytosol] + H2O [cytosol] + L-Aspartate [periplasm] -> ADP [cytosol] + L-Aspartate [cytosol] + H+ [cytosol] + Phosphate [cytosol]
   Genes: (ABUW_2332 and ABUW_2330 and ABUW_2333) or (ABUW_2330 and ABUW_2333) or ABUW_1248 or ABUW_2333 or (ABUW_2331 and ABUW_2330 and ABUW_2333) or (ABUW_2332 and ABUW_2330 and ABUW_2331 and ABUW_2333)

107. Aspartate transport via proton symport (2 H)
   L-Aspartate [extracellular space] + 2 H+ [extracellular space] -> L-Aspartate [cytosol] + 2 H+ [cytosol]
   Genes: ABUW_1362

108. Aspartate transport via proton symport (2 H) (periplasm)
   L-Aspartate [periplasm] + 2 H+ [periplasm] -> L-Aspartate [cytosol] + 2 H+ [cytosol]
   Genes: ABUW_1362

109. L-aspartate transport in via proton symport (periplasm)
   L-Aspartate [periplasm] + H+ [periplasm] -> L-Aspartate [cytosol] + H+ [cytosol]
   Genes: ABUW_3449

110. ATP synthase (four protons for one ATP) (periplasm), EC 3.6.3.14
   ADP [cytosol] + Phosphate [cytosol] + 4 H+ [periplasm] -> ATP [cytosol] + 3 H+ [cytosol] + H2O [cytosol]
   Genes: (ABUW_3736 and ABUW_3733 and ABUW_3731 and ABUW_3732 and ABUW_3734 and ABUW_3738) or (ABUW_3734 and ABUW_3732 and ABUW_3731 and ABUW_3733 and ABUW_3736) or (ABUW_3733 and ABUW_3731 and ABUW_3732 and ABUW_3734) or (ABUW_3734 and ABUW_3732 and ABUW_3731 and ABUW_3733 and ABUW_3738) or (ABUW_3737 and ABUW_3735 and ABUW_3733 and ABUW_3731 and ABUW_3732 and ABUW_3734 and ABUW_3736 and ABUW_3738)

111. Beta Alanine transport in via proton symport
   Beta-Alanine [extracellular space] + H+ [extracellular space] -> Beta-Alanine [cytosol] + H+ [cytosol]
   Genes: ABUW_0201

112. Beta-alanine transport via diffusion (extracellular to periplasm)
   Beta-Alanine [extracellular space] <-> Beta-Alanine [periplasm]

113. Beta-alanine transport in via proton symport (periplasm)
   Beta-Alanine [periplasm] + H+ [periplasm] -> Beta-Alanine [cytosol] + H+ [cytosol]
   Genes: ABUW_3786

114. BenzoylCoA reductase (Ech associated, periplasm) 6 protons
   6 H+ [periplasm] + Benzoyl-CoA [cytosol] + Ferredoxin (reduced form 4:2) [cytosol] <-> 4 H+ [cytosol] + Cyclohexa-1,5-dienecarbonyl-CoA [cytosol] + Ferredoxin (oxidized form 4:2) [cytosol]

115. Butanol transport via diffusion (extracellular to periplasm)
   Butanol [extracellular space] <-> Butanol [periplasm]
   Genes: ABUW_0992 or ABUW_3045

116. Butanesulfonate transport via ABC system
   ATP [cytosol] + H2O [cytosol] + Butanesulfonate [extracellular space] -> ADP [cytosol] + H+ [cytosol] + Phosphate [cytosol] + Butanesulfonate [cytosol]
   Genes: ABUW_1569

117. Butanesulfonate transport via diffusion (extracellular to periplasm)
   Butanesulfonate [extracellular space] <-> Butanesulfonate [periplasm]
   Genes: ABUW_0992 or ABUW_3045

118. Butanesulfonate transport via ABC system (periplasm)
   ATP [cytosol] + H2O [cytosol] + Butanesulfonate [periplasm] -> ADP [cytosol] + Butanesulfonate [cytosol] + H+ [cytosol] + Phosphate [cytosol]
   Genes: (ABUW_2381 and ABUW_2380 and ABUW_2382) or (ABUW_3856 and ABUW_3857) or (ABUW_3854 and ABUW_3856) or (ABUW_2380 and ABUW_2381) or ABUW_2584 or ABUW_2381 or ABUW_3854 or (ABUW_2381 and ABUW_2382) or (ABUW_3854 and ABUW_3857) or (ABUW_3856 and ABUW_1570 and ABUW_3857) or (ABUW_3856 and ABUW_3854 and ABUW_3857)

119. Butyrate transport via proton symport, reversible
   Butyrate (n-C4:0) [extracellular space] + H+ [extracellular space] <-> Butyrate (n-C4:0) [cytosol] + H+ [cytosol]
   Genes: ABUW_2098

120. Butyrate transport via proton symport, reversible (periplasm)
   Butyrate (n-C4:0) [periplasm] + H+ [periplasm] <-> Butyrate (n-C4:0) [cytosol] + H+ [cytosol]
   Genes: ABUW_2098

121. Butyrate transport via diffusion (extracellular to periplasm)
   Butyrate (n-C4:0) [extracellular space] <-> Butyrate (n-C4:0) [periplasm]
   Genes: ABUW_0992 or ABUW_3045

122. Benzoate transport (diffusion)
   Benzoate [extracellular space] <-> Benzoate [cytosol]
   Genes: none (spontaneous)

123. Benzoate transport via diffusion (extracellular to periplasm)
   Benzoate [extracellular space] <-> Benzoate [periplasm]
   Genes: ABUW_2782 or ABUW_0992 or ABUW_3045

124. Benzoate transport in via proton symport (periplasm)
   H+ [periplasm] + Benzoate [periplasm] -> H+ [cytosol] + Benzoate [cytosol]
   Genes: ABUW_1362 or ABUW_2715

125. Calcium transport via ABC system, EC 3.6.3.8, 3.6.3.-
   ATP [cytosol] + H2O [cytosol] + Calcium [extracellular space] -> ADP [cytosol] + Calcium [cytosol] + H+ [cytosol] + Phosphate [cytosol]

126. Calcium / sodium antiporter (1:1)
   Calcium [cytosol] + Sodium [periplasm] <-> Sodium [cytosol] + Calcium [periplasm]

127. Calcium (Ca+2) transport via diffusion (extracellular to periplasm), EC 3.6.3.8
   Calcium [extracellular space] <-> Calcium [periplasm]
   Genes: ABUW_0992 or ABUW_3045